RHEA:73259: cirsiliol + S-adenosyl-L-methionine = eupatorin + S-adenosyl-L-homocysteine + H(+)

Left side:
- cirsiliol: CHEBI:3719; formula C17H14O7, charge 0; SMILES COc1cc2oc(-c3ccc(O)c(O)c3)cc(=O)c2c(O)c1OC
- S-adenosyl-L-methionine [S-adenosyl-L-methionine zwitterion]: CHEBI:59789; formula C15H23N6O5S, charge 1; SMILES C[S+](CC[C@H]([NH3+])C(=O)[O-])C[C@H]1O[C@@H](n2cnc3c(N)ncnc32)[C@H](O)[C@@H]1O
Right side:
- eupatorin: CHEBI:136666; formula C18H16O7, charge 0; SMILES COc1ccc(-c2cc(=O)c3c(O)c(OC)c(OC)cc3o2)cc1O
- S-adenosyl-L-homocysteine [S-adenosyl-L-homocysteine zwitterion]: CHEBI:57856; formula C14H20N6O5S, charge 0; SMILES Nc1ncnc2c1ncn2[C@@H]1O[C@H](CSCC[C@H]([NH3+])C(=O)[O-])[C@@H](O)[C@H]1O
- H(+) [hydron]: CHEBI:15378; formula H, charge 1; SMILES [H+]
Reaction SMILES (left to right): COC1=CC2=C(C(=O)C=C(C3=CC=C(O)C(O)=C3)O2)C(O)=C1OC.C[S+](CC[C@H]([NH3+])C(=O)[O-])C[C@H]1O[C@@H](N2C=NC3=C2N=CN=C3N)[C@H](O)[C@@H]1O>>COC1=C(O)C=C(C2=CC(=O)C3=C(O)C(OC)=C(OC)C=C3O2)C=C1.NC1=NC=NC2=C1N=CN2[C@@H]1O[C@H](CSCC[C@H]([NH3+])C(=O)[O-])[C@@H](O)[C@H]1O.[H+]
Status: approved, chemically balanced.

Enzymes curated in Swiss-Prot (2 proteins, 1 organisms):
- Ocimum basilicum (Sweet basil): FOMT3, Flavonoid 4'-O-methyltransferase 3 (K0I7Q2; physiological direction left-to-right; experimental; PMID:22923679); FOMT5, Flavonoid 4'-O-methyltransferase 5 (K0ICR0; physiological direction left-to-right; experimental; PMID:22923679)

Literature: PMID:22923679
